A KEGG module

Reaction steps
1. trans,trans-Farnesyl diphosphate => Pentalenene. trans,trans-Farnesyl diphosphate <=> Pentalenene + Diphosphate (R02305, EC 4.2.3.7); catalysed by pentalenene synthase (ptlA, K12250).
2. Pentalenene => Pentalen-13-al. Pentalenene + 4 Reduced ferredoxin + 4 H+ + 2 Oxygen <=> Pentalen-13-al + 4 Oxidized ferredoxin + 3 H2O (R09814, EC 1.14.15.32); catalysed by pentalenene oxygenase (ptlI, CYP183A, K15907).
3. Pentalen-13-al => 1-Deoxypentalenate. Pentalen-13-al <=> 1-Deoxypentalenate (R11315).
4. 1-Deoxypentalenate => 1-Deoxy-11beta-hydroxypentalenate. 1-Deoxypentalenate + 2-Oxoglutarate + Oxygen <=> 1-Deoxy-11beta-hydroxypentalenate + Succinate + CO2 (R10157, EC 1.14.11.35); catalysed by 1-deoxypentalenic acid 11beta-hydroxylase (pntH, ptlH, K18056).
5. 1-Deoxy-11beta-hydroxypentalenate => 1-Deoxy-11-oxopentalenate. 1-Deoxy-11beta-hydroxypentalenate + NAD+ <=> 1-Deoxy-11-oxopentalenate + NADH + H+ (R10156, EC 1.1.1.340); catalysed by 1-deoxy-11beta-hydroxypentalenate dehydrogenase (ptlF, K17747).
6. 1-Deoxy-11-oxopentalenate => Pentalenolactone D. 1-Deoxy-11-oxopentalenate + NADPH + H+ + Oxygen <=> Pentalenolactone D + NADP+ + H2O (R10154, EC 1.14.13.170); catalysed by pentalenolactone D synthase (pntE, penE, K18091).
7. Pentalenolactone D => Pentalenolactone F. Pentalenolactone D + 2 2-Oxoglutarate + 2 Oxygen <=> Pentalenolactone F + 2 Succinate + 2 CO2 + H2O (R10145, EC 1.14.11.36); catalysed by pentalenolactone F synthase (pntD, penD, K18057).
8. Pentalenolactone F => Pentalenolactone. Pentalenolactone F + Oxygen + 2 Reduced ferredoxin + 2 H+ <=> Pentalenolactone + 2 Oxidized ferredoxin + 2 H2O (R10162, EC 1.14.19.8); catalysed by pentalenolactone synthase (penM, pntM, K17476).

Required orthologs, block by block
1. pentalenene synthase (ptlA, K12250)
2. pentalenene oxygenase (ptlI, CYP183A, K15907)
3. a step with no known enzyme
4. 1-deoxypentalenic acid 11beta-hydroxylase (pntH, ptlH, K18056)
5. 1-deoxy-11beta-hydroxypentalenate dehydrogenase (ptlF, K17747)
6. pentalenolactone D synthase (pntE, penE, K18091)
7. pentalenolactone F synthase (pntD, penD, K18057)
8. pentalenolactone synthase (penM, pntM, K17476)

Logical definition
K12250 K15907 -- K18056 K17747 K18091 K18057 K17476

Organisms with the complete set
4 genomes: Bacteria 4
Including Streptomyces bingchenggensis, Streptomyces cyaneogriseus, Streptomyces leeuwenhoekii, Streptomyces alfalfae

Name of this module: Pentalenolactone biosynthesis, farnesyl-PP => pentalenolactone
KEGG module M00819
Class: Pathway modules > Biosynthesis of other secondary metabolites > Biosynthesis of other antibiotics

Pathways
Biosynthesis of various antibiotics (map00998)
Metabolic pathways (map01100)
Biosynthesis of secondary metabolites (map01110)

References
Quaderer R et al. Pentalenolactone biosynthesis. Molecular cloning and assignment of biochemical function to PtlI, a cytochrome P450 of Streptomyces avermitilis. J Am Chem Soc 128:13036-7 (2006) doi:10.1021/ja0639214
Seo MJ et al. Genome mining in Streptomyces. Elucidation of the role of Baeyer-Villiger monooxygenases and non-heme iron-dependent dehydrogenase/oxygenases in the final steps of the biosynthesis of pentalenolactone and neopentalenolactone. Biochemistry 50:1739-54 (2011) doi:10.1021/bi1019786
